Organism: Homo sapiens
Source: OmniPath curated transcription factor targets

Targets, with the resources that list them (1):
- AIRE (autoimmune regulator): CollecTRI, TRRUST; PMID 20185822

Transcription factor: DAXX (death domain associated protein)
